Reaction: NADP+ + 17alpha-Hydroxy-5beta-androstan-3-one <-> H+ + NADPH + 5beta-Androstane-3,17-dione (SABIO-RK)

Mus musculus: 3(or 17)alpha-hydroxysteroid dehydrogenase (EC 1.1.1.209), Akr1c21 (Q91WR5). Source: Characterization of two isoforms of mouse 3(17)alpha-hydroxysteroid dehydrogenases of the aldo-keto reductase family (PMID 15577209).
  - NADP+ + 17alpha-Hydroxy-5beta-androstan-3-one => 5beta-Androstane-3,17-dione + H+ + NADPH; tissue kidney; rate law Michaelis-Menten; recombinant; pH 7, 25 °C; Km(17alpha-Hydroxy-5beta-androstan-3-one) 4e-07 M, kcat 0.04167 s^-1, kcat/Km(17alpha-Hydroxy-5beta-androstan-3-one) 1e+05 M^-1 s^-1, concentration(NADP+) 0.00025 M
  - NADP+ + 17alpha-Hydroxy-5beta-androstan-3-one => 5beta-Androstane-3,17-dione + H+ + NADPH; tissue kidney; rate law Michaelis-Menten; recombinant; pH 7, 25 °C; concentration(NADP+) 0.00025 M, kcat 0.14 s^-1, Km(17alpha-Hydroxy-5beta-androstan-3-one) 4e-07 M, kcat/Km(17alpha-Hydroxy-5beta-androstan-3-one) 3.5e+05 M^-1 s^-1